Phospholipid synthesis
Genome-Based Construction of the Metabolic Pathways of Orientia tsutsugamushi and Comparative Analysis within the Rickettsiales Order. Chan-Ki Min, et al. Comp Funct Genomics. 2008;2008:623145. PMC2408715, F4

Phospholipid synthesis. The pathways for the interconversion of phosphatidyl glycerol, phosphatidyl serine, and phosphatidyl enthanolamine are complete as well as the pathway for fatty acid biosynthesis.
